iLB1027_lipid: Amino sugar metabolism
Organism: Phaeodactylum tricornutum CCAP 1055/1
4 reactions and 4 genes.

reaction | equation | compartment | EC | gene rule | PMID
GF6PTA: Glutamine-fructose-6-phosphate transaminase | D-Fructose 6-phosphate + L-Glutamine -> D-Glucosamine 6-phosphate + L-Glutamate | cytosol | 2.6.1.16 | GFA1 [PHATRDRAFT_14994] | -
ACGAM6PS: N acetylglucosamine 6 phosphate synthase | Acetyl-CoA + D-Glucosamine 6-phosphate -> N-Acetyl-D-glucosamine 6-phosphate + Coenzyme A + H+ | cytosol | 2.3.1.4 | PHATRDRAFT_34301 | -
ACGAMPM: Phosphoacetylglucosamine mutase | N-Acetyl-D-glucosamine 6-phosphate <-> N-Acetyl-D-glucosamine 1-phosphate | cytosol | 5.4.2.3 | (PHATRDRAFT_52603 and PHATRDRAFT_52603 and PHATRDRAFT_52603 and PHATRDRAFT_52603) or (PHATRDRAFT_52603 and PHATRDRAFT_52603 and PHATRDRAFT_52603 and PHATRDRAFT_52603) or (PHATRDRAFT_52603 and PHATRDRAFT_52603 and PHATRDRAFT_52603 and PHATRDRAFT_52603) or (PHATRDRAFT_52603 and PHATRDRAFT_52603 and PHATRDRAFT_52603 and PHATRDRAFT_52603) | -
UAGDP_c: UDP-N-acetylglucosamine diphosphorylase | N-Acetyl-D-glucosamine 6-phosphate + H+ + UTP -> Diphosphate + UDP-N-acetyl-D-glucosamine | cytosol | 2.7.7.23 | PHATRDRAFT_54703 | -